Working model of the roles of Beta-catenin and US3 in the DNA-sensing signaling pathway
β-Catenin Is Required for the cGAS/STING Signaling Pathway but Antagonized by the Herpes Simplex Virus 1 US3 Protein. Hongjuan You, et al. J Virol. 2020 Mar;94(5):e01847-19. PMC7022340, F6

Working model of the roles of β-catenin and US3 in the DNA-sensing signaling pathway. β-Catenin is required for optimal IFN-β production in the DNA-sensing signaling pathway. The HSV-1 protein kinase US3 interacts with β-catenin, hyperphosphorylates it to block the nuclear translocation of β-catenin, and then inhibits the production of IFN-β induced by β-catenin via its kinase activity.

Text mining of the figure suggests these Homo sapiens genes: CGAS, APC, GSK3B, TBK1, CTNNB1, IRF3
